Ankrah2018 - The cost of metabolic interactions in symbioses between insects and bacteria with reduced genomes spittlebug symbiosis (BioModels MODEL1806250003): genome-scale metabolic model of Philaenus spumarius
Multi-compartment metabolic model of the spittlebug Philaenus spumarius and its endosymbionts Sulcia and Sodalis

The model has 1087 reactions, 972 metabolites and 0 genes. Metabolites by compartment: sodalis 556, philaenus 231, sulcia 146, extracellular 39.

Subsystems (reactions, genes):
- Reactions with no subsystem: 862, 0
- Transport reactions: 160, 0
- Exchange and demand reactions: 65, 0

Biomass reaction Biomass objective function: 0.379013 L-Glutamate + 5e-05 Nicotinamide adenine dinucleotide - reduced + 0.00215 Nicotinamide adenine dinucleotide + 39.2862 H2O + 45.7266 ATP + 0.160703 L-Glutamine + 5e-05 Acetyl-CoA + 6e-06 Coenzyme A + 0.0004 Nicotinamide adenine dinucleotide phosphate - reduced + 0.00013 Nicotinamide adenine dinucleotide phosphate + 0.283343 L-Aspartate + 0.001 AMP + 0.215949 L-Arginine + 3e-06 Succinyl-CoA + 0.438811 L-Lysine + 0.25236 L-Threonine + 0.155987 L-Phenylalanine + 0.43019 L-Isoleucine + 0.361047 L-Valine + 0.428144 L-Leucine + 0.032312 L-Cysteine + 0.320805 L-Alanine + 5e-05 [2Fe-2S] iron-sulfur cluster + 5e-05 acyl carrier protein + 0.145952 L-Methionine + 0.272389 L-Asparagine + 0.321639 Glycine + 0.082 L-Histidine + 0.154152 L-Proline + 0.329826 L-Serine + 0.031072 L-Tryptophan + 0.129095 L-Tyrosine + 0.039317 dATP + 0.010388 dCTP + 0.010388 dGTP + 0.039317 dTTP + 0.126 CTP + 0.203 GTP + 0.136 UTP + 5e-05 Thiamine diphosphate => 45.5608 H+ + 45.5608 ADP + 45.5608 Phosphate + 0.7302 Diphosphate

Biomass reaction Biomass objective function: 41.7339 H2O + 0.321639 Glycine + 0.154152 L-Proline + 0.379013 L-Glutamate + 5e-05 Nicotinamide adenine dinucleotide - reduced + 0.00215 Nicotinamide adenine dinucleotide + 0.0004 Nicotinamide adenine dinucleotide phosphate - reduced + 0.00013 Nicotinamide adenine dinucleotide phosphate + 0.320805 L-Alanine + 0.361047 L-Valine + 1e-05 Flavin adenine dinucleotide oxidized + 0.283343 L-Aspartate + 45.7266 ATP + 0.160703 L-Glutamine + 0.001 AMP + 0.272389 L-Asparagine + 5e-05 Acetyl-CoA + 6e-06 Coenzyme A + 0.215949 L-Arginine + 3e-06 Succinyl-CoA + 0.438811 L-Lysine + 0.25236 L-Threonine + 0.032312 L-Cysteine + 0.145952 L-Methionine + 5e-05 5,6,7,8-Tetrahydrofolate + 0.203 GTP + 0.329826 L-Serine + 0.082 L-Histidine + 0.031072 L-Tryptophan + 0.001 Riboflavin + 5e-05 Reduced FMN + 5e-05 acyl carrier protein + 5e-05 [2Fe-2S] iron-sulfur cluster + 5e-05 Biotin + 5e-05 Heme O + 5e-05 Siroheme + 5e-05 Pyridoxal 5'-phosphate + 0.129095 L-Tyrosine + 5e-05 Thiamine diphosphate + 5e-05 Reduced glutathione + 5e-05 Spermidine + 0.136 UTP + 0.126 CTP + 0.025288 dGTP + 0.024394 dATP + 0.025288 dCTP + 0.024394 dTTP + 5e-05 Undecaprenyl diphosphate + 0.0276 two linked disacharide pentapeptide murein units (uncrosslinked, middle of chain) + 0.0276 three linked disacharide pentapeptide murein units (uncrosslinked, middle of chain) + 0.0276 three disacharide linked murein units (pentapeptide crosslinked tetrapeptide (A2pm->D-ala) tetrapeptide corsslinked tetrapeptide (A2pm->D-ala)) (middle of chain) + 0.0276 two disacharide linked murein units, pentapeptide crosslinked tetrapeptide (A2pm->D-ala) (middle of chain) + 0.0276 two disacharide linked murein units, pentapeptide corsslinked tripeptide (A2pm->A2pm) (middle of chain) + 0.00645 Phosphatidylglycerol (dihexadecanoyl, n-C16:0) + 0.00645 cardiolipin (tetrahexadecanoyl, n-C16:0) + 0.00645 phosphatidylethanolamine (dihexadecanoyl, n-C16:0) + 0.00645 Phosphatidylglycerol (dihexadec-9-enoyl, n-C16:1) + 0.00645 cardiolipin (tetrahexadec-9-enoyl, n-C16:1) + 0.00645 phosphatidylethanolamine (dihexadec-9enoyl, n-C16:1) + 0.00645 Phosphatidylglycerol (dioctadecanoyl, n-C18:0) + 0.00645 cardiolipin (tetraoctadecanoyl, n-C18:0) + 0.00645 phosphatidylethanolamine (dioctadecanoyl, n-C18:0) + 0.00645 Phosphatidylglycerol (dioctadec-11-enoyl, n-C18:1) + 0.00645 cardiolipin (tetraoctadec-11-enoyl, n-C18:1) + 0.00645 phosphatidylethanolamine (dioctadec-11-enoyl, n-C18:1) + 0.43019 L-Isoleucine + 0.428144 L-Leucine + 0.155987 L-Phenylalanine => 45.5608 H+ + 0.7302 Diphosphate + 45.5608 ADP + 45.5608 Phosphate